# ArsR regulon

Organism: Desulfovibrio vulgaris Hildenborough
Source: RegPrecise 3
Regulator type: Transcription factor
Regulation mode: repressor
Size: 3 genes in 2 operons
Method: comparative genomics reconstruction; positions are relative to the first gene's start codon

Regulated operons:
- arsR-DVU1644. Sites: ATTTGTCTATTTTGCCAAAT at -44 (score 6); ATTTTGCCAAATAATCAAGT at -36 (score 5). Genes: arsR (DVU1645): ArsR family transcriptional regulator; DVU1644: permease.
- arsC. Sites: ACTTGATTATTTGGCAAAAT at -142 (score 5); ATTTGGCAAAATAGACAAAT at -134 (score 6). Genes: arsC (DVU1646): Arsenate reductase (EC 1.20.4.1).

Biological process: Arsenic resistance
Effector: Arsenate
Regulator family: ArsR
Regulator locus tag: DVU1645
Regulog: ArsR - Desulfovibrionales
